MNXR199200: reaction in the MetaNetX namespace

Reaction: UDP (MNXM1102128) + 3-O-{beta-D-Xyl-(1->3)-[beta-D-Gal-(1->2)]-beta-D-GlcA}-quillaic acid alpha-L-Rha-(1->2)-beta-D-Fuc ester (MNXM1413218) + H(+) (MNXM1) = UDP-beta-L-rhamnose (MNXM1104675) + 3-O-{beta-D-Xyl-(1->3)-[beta-D-Gal-(1->2)]-beta-D-GlcA}-quillaic acid beta-D-Fuc ester (MNXM1413219)
Mass and charge balanced.
Compounds:
- UDP (MNXM1102128; chebi:58223), C9H11N2O12P2, charge -3, SMILES O=C1C=CN([C@@H]2O[C@H](COP(=O)([O-])OP(=O)([O-])[O-])[C@@H](O)[C@H]2O)C(=O)N1
- 3-O-{beta-D-Xyl-(1->3)-[beta-D-Gal-(1->2)]-beta-D-GlcA}-quillaic acid alpha-L-Rha-(1->2)-beta-D-Fuc ester (MNXM1413218; chebi:234168), C59H91O28, charge -1, SMILES C[C@@H]1O[C@@H](O[C@H]2[C@H](OC(=O)[C@]34CCC(C)(C)C[C@H]3C3=CC[C@@H]5[C@@]6(C)CC[C@H](O[C@@H]7O[C@H](C(=O)[O-])[C@@H](O)[C@H](O[C@@H]8OC[C@@H](O)[C@H](O)[C@H]8O)[C@H]7O[C@@H]7O[C@H](CO)[C@H](O)[C@H](O)[C@H]7O)[C@@](C)(C=O)[C@@H]6CC[C@@]5(C)[C@]3(C)C[C@H]4O)O[C@H](C)[C@H](O)[C@@H]2O)[C@H](O)[C@H](O)[C@H]1O
- H(+) (MNXM1; mnx:PROTON), H, charge 1, SMILES [H+]
- UDP-beta-L-rhamnose (MNXM1104675; chebi:83836), C15H22N2O16P2, charge -2, SMILES C[C@@H]1O[C@H](OP(=O)([O-])OP(=O)([O-])OC[C@H]2O[C@@H](N3C=CC(=O)NC3=O)[C@H](O)[C@@H]2O)[C@H](O)[C@H](O)[C@H]1O
- 3-O-{beta-D-Xyl-(1->3)-[beta-D-Gal-(1->2)]-beta-D-GlcA}-quillaic acid beta-D-Fuc ester (MNXM1413219; chebi:234170), C53H81O24, charge -1, SMILES C[C@H]1O[C@@H](OC(=O)[C@]23CCC(C)(C)C[C@H]2C2=CC[C@@H]4[C@@]5(C)CC[C@H](O[C@@H]6O[C@H](C(=O)[O-])[C@@H](O)[C@H](O[C@@H]7OC[C@@H](O)[C@H](O)[C@H]7O)[C@H]6O[C@@H]6O[C@H](CO)[C@H](O)[C@H](O)[C@H]6O)[C@@](C)(C=O)[C@@H]5CC[C@@]4(C)[C@]2(C)C[C@H]3O)[C@H](O)[C@@H](O)[C@H]1O
EC numbers: 2.4.1.-

The same reaction in each source database:
- KEGG R13157: Quillaic acid 3-O-beta-D-xylosyl-1,3-(beta-D-galactosyl-1,2)-beta-D-glucuronide-28-O-beta-D-fucoside + UDP-L-rhamnose <=> Quillaic acid 3-O-beta-D-xylosyl-1,3-(beta-D-galactosyl-1,2)-beta-D-glucuronide-28-O-alpha-L-rhamnosyl-1,2-beta-D-fucoside + UDP
